Pathway figure: Hedgehog signalling is a pro-oncogenic pathway
Paper: Canonical and non-canonical Hedgehog signalling and the control of metabolism. Raffaele Teperino, et al. Semin Cell Dev Biol. ;0:81-92. PMC4130743, F3

Caption: Hedgehog signalling is a pro-oncogenic pathway. Therefore, the use of Hedgehog agonists in therapy has always been disregarded, despite beneficial potential in a series of diseases []. The finding that canonical antagonists were partial agonists of the metabolic pathway, prompted us to further investigate the glucose uptake effects. Notably, Ampk activation and glucose uptake is conserved in primary human myocytes []. Perhaps more important the effect is preserved in vivo. Mice under constant cyclopamine infusion show robust, insulin-independent glucose uptake in skeletal muscle and BAT []. A single Cyclopamine bolus can equally clear blood glucose in overt, insulin-deficient, type 1 diabetic animals [], highlighting potential for Hedgehog selective partial agonists as glucose lowering agents. In the context of cancer, marked muscle spasms and weight loss marred the first successes of BCC patient therapy with Vismodegib []. Recent evidence suggests that these prominent and unforeseen side-effects of Vismodegib treatment are largely prevented by combined therapy with L-Type Ca2+ channel inhibitors, strong indication that the side-effects are non-canonical derived (personal communication). These findings provide tools and a platform for reassessing and validating optimal Smo-targeting strategies ().
